ITGB6 (integrin, beta 6)
Signalling relations curated in SPIKE. Organism: Homo sapiens.

Member of: Integrins, beta (family)
Interacts with: FHL2 (IP) [PMID 16713569]